Pyrimidine salvage in Arabidopsis
Pyrimidine Salvage: Physiological Functions and Interaction with Chloroplast Biogenesis. Lisa Ohler, et al. Plant Physiol. 2019 Aug;180(4):1816-1828. PMC6670073, F6

Schematic overview of pyrimidine salvage in Arabidopsis. Pyrimidine nucleotides are synthesized de novo in a pathway distributed between chloroplast and cytosol (dashed line). Nucleosides imported or derived from catabolic processes are salvaged by uridine/cytidine kinases (UCKs) in the cytosol. We postulate exchange of nucleotides (UTP, CTP) between cytosol and chloroplast. Uracil is imported into chloroplasts by PLUTO and subsequently channeled either into catabolism via PYD1 (dihydropyrimidine dehydrogenase1) or salvage via UPP. Resulting UMP can be further metabolized to UTP by PUMPKIN (plastidic UMP kinase) and NDPK2 (nucleoside diphosphate kinase2). Furthermore, UMP is a potent inhibitor of de novo synthesis at the transcriptional as well as enzymatic level (punctate line). Mutants directly involved in chloroplast uracil salvage (marked in red) show strong effects on chloroplast function (NDPK2) and early biogenesis (UPP, PUMPKIN). Other mutant enzymes and transporters around uracil metabolism (marked in blue) show little or no effect on growth and development. CDA1, Cytidine deaminase 1; CTPS, CTP synthase.
